Organism: Anaeromyxobacter sp. (strain Fw109-5)

Sub-pathway: CoA from (R)-pantothenate
Step 1 of 5: Type III pantothenate kinase, gene coaX (Anae109_1480), UniProt A7HAE1, EC 2.7.1.33
  (R)-pantothenate + ATP = (R)-4'-phosphopantothenate + ADP + H(+) [RHEA:16373]
  Cofactors: NH4(+), K(+)
  Location: Cytoplasm
  Function: Catalyzes the phosphorylation of pantothenate (Pan), the first step in CoA biosynthesis.
  Evidence for the pathway: by sequence model
Step 4 of 5: Phosphopantetheine adenylyltransferase, gene coaD (Anae109_2065), UniProt A7HC22, EC 2.7.7.3
  (R)-4'-phosphopantetheine + ATP + H(+) = 3'-dephospho-CoA + diphosphate [RHEA:19801]
  Cofactors: Mg(2+)
  Location: Cytoplasm
  Evidence for the pathway: by sequence model

Pathway: coenzyme A biosynthesis (cofactor biosynthesis) in Anaeromyxobacter sp. (strain Fw109-5).
